Ortholog: tubulin polyglutamylase TTLL9
KEGG ortholog K16603
Symbol: TTLL9
EC: 6.3.2.61

## Functional classification
KEGG Orthology (KO) > Brite Hierarchies > Protein families: signaling and cellular processes > Cytoskeleton proteins
Enzymes > 6. Ligases > 6.3  Forming carbon-nitrogen bonds > 6.3.2  Acid-D-amino-acid ligases (peptide synthases) > 6.3.2.61  tubulin-glutamate ligase
Cytoskeleton proteins > Eukaryotic cytoskeleton proteins > Microtubules > Tubulin-binding proteins > Tubulin modification proteins > Tubulin polyglutamylases

## Genes in model organisms
Homo sapiens (human): TTLL9
Mus musculus (house mouse): Ttll9
Caenorhabditis elegans (nematode): ttll-9
Rattus norvegicus (rat): Ttll9
Danio rerio (zebrafish): ttll9

## Cross-references
GO: 0070740

## References
Janke C et al. Tubulin polyglutamylase enzymes are members of the TTL domain protein family. Science 308:1758-62 (2005) PMID:15890843
